manganese oxide
Homo sapiens, Comparative Toxicogenomics Database, MeSH C027424

Effects on cell and tissue processes:
- manganese oxide analog results in increased apoptotic process, in Lung, Cell Line, Tumor (PMID 24120544)
